spermine biosynthesis

Organism: Arabidopsis thaliana
Source: AraCyc PMN 17

Identifier: ARGSPECAT-PWY
Pathway class: Amine and Polyamine Biosynthesis
Part of: superpathway of polyamine biosynthesis
Linked pathways: spermidine -> spermidine biosynthesis I
References: PMID 12782327, 0012220656, 3157043, 4875413, 13538999, 15459188, 9573363

Summary:
Supporting evidence for this pathway in Arabidopsis thaliana col: Enzyme(s) that catalyzes one or more of the key reactions in this pathway were predicted in Arabidopsis thaliana col. Summary from MetaCyc: The polyamines (the most common of which are putrescine, spermidine, and spermine) are a group of positively charged organic polycations that are involved in many biological processes, including binding to nucleic acids, stabilizing membranes, and stimulating several enzymes [PMID 3157043, 4873311, 1409623, 2185470]. While it is clear that polyamines are essential for normal cell growth, we still do not fully understand their specific molecular functions in vivo [PMID 3157043]. putrescine and spermidine are found in all life forms, and spermine is found mostly in eukaryotes. A few bacterial species that were reported to contain spermine include Pseudomonas aeruginosa [PMID 4875413] and Geobacillus stearothermophilus [PMID 13538999]. Unlike spermidine, spermine is not essential for viability in eukaryotes. Exogenous spermine supported growth of spermidine-depleted cells only after its degradation into spermidine and spermine-defficient transgenic mice, which were generated by eliminating the SpmS gene, located on the X chromosome, were viable [PMID 9467015]. Although, the lack of spermine biosynthesis resulted in a phenotype in affected males that included symptoms of circling behavior, hyperactivity, head shaking, inner ear abnormalities, deafness, sterility, a profound postnatal growth retardation, and a propensity to sudden death. The symptoms were eliminated when the gene was overexpressed in the mice. These results showed that spermine synthesis is needed for normal growth, viability, and fertility in male mice [PMID 15459188]. In Saccharomyces cerevisiae the lack of YLR146C had no obvious manifestation on the mutant phenotype and the homozygous Δspe4 diploid cells sporulated normally indicating that spermine in yeast was not essential for growth and development. Hence, the role of spermine in yeast remains unclear and needs further research. The high amino acid identity (50%) between the spermidine synthase and spermine synthase prompted the suggestion that spermine synthase may have been descended from spermidine synthase by gene duplication [PMID 9573363]. spermine is formed by the addition of a propylamine moiety to spermidine, catalyzed by an aminopropyltransferase termed spermine synthase. The source of the propylamine group is decarboxylated S-adenosyl-L-methionine (S-adenosyl 3-(methylsulfanyl)propylamine) which is produced by the action of the pyruvoyl-containing enzyme S-adenosylmethionine decarboxylase. The other product of the aminopropyltransferase reaction is S-methyl-5'-thioadenosine (MTA), which is recycled back to L-methionine.

Reactions in order:
1. S-adenosyl-L-methionine + H+ => S-adenosyl 3-(methylsulfanyl)propylamine + CO2 (EC 4.1.1.50; SAMDECARB-RXN)
   enzyme: adenosylmethionine decarboxylase, encoded by AT5G15950, AT3G17717, AT5G18930, AT3G25570
   enzyme: adenosylmethionine decarboxylase, encoded by SAMDC (AT3G02470.1). Note: Both α and β subunits of the complex are encoded by the same gene. The SAMDC gene encodes a precursor protein that is cleaved to form both subunits [PMID 10578049].
2. spermidine + S-adenosyl 3-(methylsulfanyl)propylamine => H+ + spermine + S-methyl-5'-thioadenosine (EC 2.5.1.22; SPERMINE-SYNTHASE-RXN)
   enzyme: spermine synthase, encoded by ACL5 (AT5G19530); evidence: PMID 10944107. Note: The Arabidopsis ACL5 gene was expressed in an E. coli heterologous expression system [PMID 10944107]. The enzyme was shown to be able to catalyze the conversion of radiolabeled spermidine into spermine.
   enzyme: spermine synthase, encoded by SPDS3 (AT5G53120); evidence: PMID 0012220656, 11731804. Note: The Arabidopsis SPDS3 gene was expressed in two heterologous expression systems: yeast and E. coli [PMID 12220656]. The enzyme was shown to have potentially both spermidine and spermine synthase activities, however, the authors have not discarded the possibility that the enzyme might have an altogether different activity in vivo as a Phe residue that is invariant in all known spermidine synthases and likely contributes to the formation of a putrescine-binding cavity [PMID 11731804] is substituted by Val236 in SPDS3 [PMID 12220656].

Genes (7): AT5G15950, SAMDC, AT3G17717, BUD2, AT3G25570, ACL5, SPDS3
